Pathway figure: Cdk1 restricts the pheromone response pathway to the G1 phase of the cell cycle
Paper: An overview of Cdk1-controlled targets and processes. Jorrit M Enserink, et al. Cell Div. 2010;5:11-11. PMC2876151, F3
Text mining of the figure suggests these Homo sapiens genes: ACTG1, ACTG2, ACTA1, ACTA2, PDXP, STK24, PPAT, ACTB, SULT1E1, ACTC1

Caption: Cdk1 restricts the pheromone response pathway to the G1 phase of the cell cycle. (A), when pheromone is detected by the receptor during G1 phase (when Cdk1 activity is low), a signaling cascade that is mostly mediated by the βγ subunit of the heterotrimeric G protein prevents entry into S phase, polarizes the actin cytoskeleton towards the face of the cell with the highest pheromone concentration, and activates transcriptional programs. (B), binding of pheromone to the receptor outside of the G1 phase - when Cdk1 is active - does not trigger the pheromone signaling pathway because it is disconnected from its downstream components by Cdk1-mediated phosphorylation of Ste5, Ste20 and Far1. See text for details.
